# FCN3
Type: protein
Organism: Homo sapiens
Identifier: O75636
Protein name: Ficolin-3

Curated causal relations that act on it:
PAMPs (stimulus) up-regulates the activity of FCN3 by binding.
  Evidence (PMID 11907111; in vitro): H-ficolin binds to PSA, a polysaccharide produced by Aerococcus viridans. C4 was activated by H-ficolin preparations bound to PSA which had been coated on ELISA plates.